Pathway: AMP biosynthesis via de novo pathway
Organism: Photobacterium profundum (strain SS9)

Class: Purine metabolism

Sub-pathway: AMP from IMP
Step 1 of 2: Adenylosuccinate synthetase, gene purA (PBPRA3345), UniProt Q6LM35, EC 6.3.4.4
  IMP + L-aspartate + GTP = N(6)-(1,2-dicarboxyethyl)-AMP + GDP + phosphate + 2 H(+) [RHEA:15753]
  Cofactors: Mg(2+)
  Location: Cytoplasm
  Function: Plays an important role in the de novo pathway of purine nucleotide biosynthesis. Catalyzes the first committed step in the biosynthesis of AMP from IMP.
  Evidence for the pathway: by sequence model
